Subunit: FOXJ1
Organism: Homo sapiens

Complexes listed under this subunit:
Mcm1-SFF: FOXD2, SRF, FOXK1, FOXK2, FOXJ1, FOXD3 [Compleat; PMID 10899128]